An enzyme

## Reaction
  CTP + N5-phospho-L-glutamine = diphosphate + N5-(cytidine 5'-diphosphoramidyl)-L-glutamine

## Reactions in KEGG
  CTP + N5-Phospho-L-glutamine <=> Diphosphate + N5-(Cytidine 5'-diphosphoramidyl)-L-glutamine (R12247)

## Substrates
  CTP; N5-phospho-L-glutamine

## Products
  diphosphate; N5-(cytidine 5'-diphosphoramidyl)-L-glutamine

This enzyme is L-glutamine-phosphate cytidylyltransferase.
EC 2.7.7.103
Class: Transferases > Transferring phosphorus-containing groups > Nucleotidyltransferases
Systematic name: CTP:phosphoglutamine cytidylyltransferase

## Comment
  The enzyme, characterized from the bacterium Campylobacter jejuni, is involved in formation of a unique O-methyl phosphoramidate modification on specific sugar residues within the bacterium's capsular polysaccharides.

## Orthologs
  L-glutamine-phosphate cytidylyltransferase (K01009)

## History
  EC 2.7.7.103 created 2018

## References
  Taylor ZW et al. Biosynthesis of Nucleoside Diphosphoramidates in Campylobacter jejuni. Biochemistry 56:6079-6082 (2017) PMID:29023101
